Slc22a3 (MGI:MGI:1333817)
Organism: Mus musculus
Type: Gene Ontology causal activity model

Annotated activities:
- Slc22a3 acts causally upstream of or within catecholamine uptake (occurs in placenta) [PMID 11390648]
- Slc22a3 acts causally upstream of or within transmembrane transport [GO_REF:0000008, PMID 10966924, PMID 16024787]
- Slc22a3 acts causally upstream of or within histamine uptake (occurs in basophil; occurs in bone marrow) [PMID 16061728]
- Slc22a3 acts causally upstream of or within histamine transport (occurs in basophil; occurs in bone marrow) [PMID 16061728]
- Slc22a3 acts causally upstream of or within regulation of appetite [PMID 15028779]
- Slc22a3 acts causally upstream of or within catecholamine uptake (occurs in heart) [PMID 11390648]
- Slc22a3 acts causally upstream of or within quaternary ammonium group transport [GO_REF:0000008, PMID 10966924]
- Slc22a3 has quaternary ammonium group transmembrane transporter activity [GO_REF:0000008, PMID 10966924]
- Slc22a3 has transmembrane transporter activity [GO_REF:0000008, PMID 10966924, PMID 16024787]
Other statements:
- Slc22a3 (located in plasma membrane) [PMID 9933568]